E2f4 (MGI:MGI:103012)
Organism: Mus musculus
Type: Gene Ontology causal activity model

Annotated activities:
- E2f4 has DNA binding [direct assay: PMID 10779331]
- E2f4 has DNA-binding transcription factor activity [direct assay: PMID 15574595]
- E2f4 has RNA polymerase II cis-regulatory region sequence-specific DNA binding; input Pola1 [direct assay: PMID 11004506]
- E2f4 has chromatin binding; input Pck1 [direct assay: PMID 22780989]
- E2f4 acts causally upstream of or within regulation of transcription by RNA polymerase II (part of G1/S transition of mitotic cell cycle; input Pola1) [direct assay: PMID 11004506]
- E2f4 acts causally upstream of or within epithelial cell development (occurs in respiratory tract epithelium; results in development of ciliated epithelial cell) [mutant phenotype: PMID 17383628]
- E2f4 acts causally upstream of or within cell volume homeostasis [mutant phenotype: PMID 10983976]
- E2f4 acts causally upstream of or within regulation of cell cycle [author statement supported by traceable reference: PMID 10983977]
- E2f4 acts causally upstream of or within blood circulation [mutant phenotype: PMID 10983977]
- E2f4 acts causally upstream of or within regulation of transcription by RNA polymerase II (part of G1/S transition of mitotic cell cycle) [genetic interaction: PMID 15574595]
- E2f4 acts causally upstream of or within cilium assembly (occurs in respiratory tract epithelium; occurs in ciliated epithelial cell) [mutant phenotype: PMID 17383628]
- E2f4 acts causally upstream of or within regulation of cell size [mutant phenotype: PMID 10983976]
- E2f4 acts causally upstream of or within regulation of DNA-templated transcription [author statement supported by traceable reference: PMID 10983977]
- E2f4 acts causally upstream of or within positive regulation of transcription by RNA polymerase II [genetic interaction: PMID 7797074]
- E2f4 acts causally upstream of or within animal organ morphogenesis [mutant phenotype: PMID 10983976]
- E2f4 acts causally upstream of or within regulation of cell population proliferation [direct assay: PMID 10779331]
- E2f4 has promoter-specific chromatin binding [sequence orthology: PMID 25100735]
- E2f4 has protein binding; input Tfdp1 [physical interaction: PMID 15448153]
- E2f4 has protein binding; input Rbl1 [physical interaction: PMID 7797074]
Other statements:
- E2f4 (located in cytoplasm) [author statement supported by traceable reference: PMID 10983976]
- E2f4 (located in nucleus (part of respiratory tract; part of epithelial cell)) [direct assay: PMID 17383628]
- E2f4 (located in nucleus) [direct assay: PMID 15574595]